Left side:
- phomoidride A [phomoidride A(1−)]: CHEBI:197433; formula C31H37O10, charge -1; SMILES C/C=C/CCCCC[C@H]1C=C2C3(O)OC(=O)[C@]2(CC(=O)[O-])CC2=C(C(=O)OC2=O)[C@H]3[C@@H]1C[C@H](O)C(=O)CC/C=C/C
- S-adenosyl-L-methionine [S-adenosyl-L-methionine zwitterion]: CHEBI:59789; formula C15H23N6O5S, charge 1; SMILES C[S+](CC[C@H]([NH3+])C(=O)[O-])C[C@H]1O[C@@H](n2cnc3c(N)ncnc32)[C@H](O)[C@@H]1O
Right side:
- (-)-phomoidride B [(−)-phomoidride B(1−)]: CHEBI:197432; formula C31H35O9, charge -1; SMILES C/C=C/CCCCC[C@H]1C=C2C34OC(=O)[C@]2(CC(=O)[O-])CC2=C(C(=O)OC2=O)[C@H]3[C@@H]1C[C@@H](C(=O)CC/C=C/C)O4
- methanol: CHEBI:17790; formula CH4O, charge 0; SMILES CO
- S-adenosyl-L-homocysteine [S-adenosyl-L-homocysteine zwitterion]: CHEBI:57856; formula C14H20N6O5S, charge 0; SMILES Nc1ncnc2c1ncn2[C@@H]1O[C@H](CSCC[C@H]([NH3+])C(=O)[O-])[C@@H](O)[C@H]1O
- H(+) [hydron]: CHEBI:15378; formula H, charge 1; SMILES [H+]
Reaction SMILES (left to right): [H][C@@]12/C3=C(\C[C@@]4(CC(=O)[O-])C(=O)OC1(O)C4=C[C@H](CCCCC/C=C/C)[C@H]2C[C@H](O)C(=O)CC/C=C/C)C(=O)OC3=O.C[S+](CC[C@H]([NH3+])C(=O)[O-])C[C@H]1O[C@@H](N2C=NC3=C2N=CN=C3N)[C@H](O)[C@@H]1O>>[H][C@@]12/C3=C(\C[C@@]4(CC(=O)[O-])C(=O)OC15O[C@]([H])(C(=O)CC/C=C/C)C[C@@H]2[C@@H](CCCCC/C=C/C)C=C54)C(=O)OC3=O.CO.NC1=NC=NC2=C1N=CN2[C@@H]1O[C@H](CSCC[C@H]([NH3+])C(=O)[O-])[C@@H](O)[C@H]1O.[H+]
Status: approved, chemically balanced.

Enzymes curated in Swiss-Prot (2 proteins, 2 organisms):
- Talaromyces stipitatus (strain ATCC 10500 / CBS 375.48 / QM 6759 / NRRL 1006) (Penicillium stipitatum): tstE, O-methyltransferase tstE (B8MKZ2; physiological direction left-to-right; experimental; PMID:36374185)
- Fungal sp. (strain ATCC 74256): phiE, O-methyltransferase phiE (A0A348HAY0; physiological direction left-to-right; curator inference; PMID:36374185)

Literature: PMID:36374185

These participants make up RHEA:77659: phomoidride A + S-adenosyl-L-methionine = (-)-phomoidride B + methanol + S-adenosyl-L-homocysteine + H(+)
